UGP2 (Homo sapiens): relations recorded in PathBank
The pairs below are inferred automatically from reactions and complexes. Any citations are for those, not for the pair itself.

UGP2 catalyses a step that follows the step catalysed by AK3; NME6 [PMID 8631325, 9119383]; NT5C.